Organism: Pan troglodytes (Chimpanzee)

Member: Steroid 17-alpha-hydroxylase/17,20 lyase, gene CYP17A1, UniProt Q8HYN1, EC 1.14.14.19, 1.14.14.32
  a C21-steroid + reduced [NADPH--hemoprotein reductase] + O2 => a 17alpha-hydroxy-C21-steroid + oxidized [NADPH--hemoprotein reductase] + H2O + H(+) [RHEA:65760]
  progesterone + reduced [NADPH--hemoprotein reductase] + O2 => 17alpha-hydroxyprogesterone + oxidized [NADPH--hemoprotein reductase] + H2O + H(+) [RHEA:46308]
  pregnenolone + reduced [NADPH--hemoprotein reductase] + O2 => 17alpha-hydroxypregnenolone + oxidized [NADPH--hemoprotein reductase] + H2O + H(+) [RHEA:50236]
  17alpha-hydroxyprogesterone + reduced [NADPH--hemoprotein reductase] + O2 => androst-4-ene-3,17-dione + acetate + oxidized [NADPH--hemoprotein reductase] + H2O + 2 H(+) [RHEA:14753]
  17alpha-hydroxyprogesterone + reduced [NADPH--hemoprotein reductase] + O2 => 16alpha,17alpha-dihydroxyprogesterone + oxidized [NADPH--hemoprotein reductase] + H2O + H(+) [RHEA:53216]
  16alpha,17alpha-dihydroxyprogesterone + reduced [NADPH--hemoprotein reductase] + O2 => 6beta,16alpha,17alpha-trihydroxyprogesterone + oxidized [NADPH--hemoprotein reductase] + H2O + H(+) [RHEA:53220]
  17alpha-hydroxypregnenolone + reduced [NADPH--hemoprotein reductase] + O2 => 3beta-hydroxyandrost-5-en-17-one + acetate + oxidized [NADPH--hemoprotein reductase] + H2O + 2 H(+) [RHEA:50244]
  16alpha,17alpha-dihydroxypregnenolone + reduced [NADPH--hemoprotein reductase] + O2 => 3beta,16alpha-dihydroxy-androst-5-en-17-one + acetate + oxidized [NADPH--hemoprotein reductase] + H2O + 2 H(+) [RHEA:53224]
  3beta-hydroxyandrost-5-en-17-one + reduced [NADPH--hemoprotein reductase] + O2 => 3beta,16alpha-dihydroxy-androst-5-en-17-one + oxidized [NADPH--hemoprotein reductase] + H2O + H(+) [RHEA:47220]
  androst-4-ene-3,17-dione + reduced [NADPH--hemoprotein reductase] + O2 => 16alpha-hydroxyandrost-4-ene-3,17-dione + oxidized [NADPH--hemoprotein reductase] + H2O + H(+) [RHEA:53228]
  Cofactors: heme
  Regulation: Regulated predominantly by intracellular cAMP levels. The 17,20-lyase activity is stimulated by cytochrome b5, which acts as an allosteric effector increasing the Vmax of the lyase activity.
  Location: Endoplasmic reticulum membrane. Microsome membrane
  Evidence for the pathway: by similarity

Pathway: glucocorticoid biosynthesis (steroid biosynthesis) in Pan troglodytes (Chimpanzee).
